Reaction: succinyl-CoA + CO2 + Ferredoxin (reduced form 4:2) = 2-oxoglutarate + Ferredoxin (oxidized form 4:2) + CoA
Not balanced or not checked.
Compounds:
- succinyl-CoA (MNXM1104774; chebi:57292), C25H35N7O19P3S, charge -5, SMILES CC(C)(COP(=O)([O-])OP(=O)([O-])OC[C@H]1O[C@@H](N2C=NC3=C2N=CN=C3N)[C@H](O)[C@@H]1OP(=O)([O-])[O-])[C@@H](O)C(=O)NCCC(=O)NCCSC(=O)CCC(=O)[O-]
- CO2 (MNXM13; chebi:16526), CO2, charge 0, SMILES O=C=O
- Ferredoxin (reduced form 4:2) (MNXM145542; biggM:fdxr_42)
- 2-oxoglutarate (MNXM1368744; chebi:16810), C5H4O5, charge -2, SMILES O=C([O-])CCC(=O)C(=O)[O-]
- Ferredoxin (oxidized form 4:2) (MNXM145541; biggM:fdxo_42)
- CoA (MNXM727276; chebi:57287), C21H32N7O16P3S, charge -4, SMILES CC(C)(COP(=O)([O-])OP(=O)([O-])OC[C@H]1O[C@@H](N2C=NC3=C2N=CN=C3N)[C@H](O)[C@@H]1OP(=O)([O-])[O-])[C@@H](O)C(=O)NCCC(=O)NCCS

The same reaction in each source database:
- BiGG: CO2 CO2 + H+ + Succinyl-CoA + Ferredoxin (reduced form 4:2) = 2-Oxoglutarate + Coenzyme A + Ferredoxin (oxidized form 4:2)

Names: 2-ketoglutarate ferredoxin oxidoreductase

Source identifiers: BiGG OOR2r
MetaNetX MNXR102195
